Key pathway of adipose metabolism
Evaluation of the Relationship between Adipose Metabolism Patterns and Secretion of Appetite-Related Endocrines on Chicken. Wen Yang Chuang, et al. Animals (Basel). 2020 Aug;10(8):1282. PMC7460314, F2

The key pathway of adipose metabolism. PPARα: peroxisome proliferator-activated receptor α; PPARγ: peroxisome proliferator-activated receptor γ; C/EBPα: CCAAT/enhancer-binding protein alpha; AMPK: AMP-activated protein kinase; SERBP: sterol regulatory element-binding proteins; LPL: lipoprotein lipase; FABP4: fatty-acid-binding proteins 4; FAS: fatty acid synthase; ATGL: adipose triglyceride lipase; TG: triglyceride; ACC1: acetyl-CoA carboxylase 1; ATPCL: ATP citrate lyase; CPT-1: carnitine palmitoyltransferase-1; FOXO1: forkhead box protein 1.

Candidate Homo sapiens genes, from OCR of the figure and alias matching: PPARA, LPL, FABP4, FAS, TG, ACY1
Candidate Mus musculus genes, from OCR of the figure and alias matching: Ppara, Lpl, Fabp4, Fas, Tg, Acy1
